tap2c (ZFIN:ZDB-GENE-990415-260)
GO-CAM causal activity model. Organism: Danio rerio.

Annotated activities:
- tap2c acts causally upstream of or within response to methylmercury [PMID 15984772]